Thiamine diphosphate biosynthesis in Cupriavidus necator (strain ATCC 17699 / DSM 428 / KCTC 22496 / NCIMB 10442 / H16 / Stanier 337) (Ralstonia eutropha)

Class: Cofactor biosynthesis

Member: Phosphomethylpyrimidine synthase, gene thiC (H16_A0235), UniProt Q0KF34, EC 4.1.99.17
  5-amino-1-(5-phospho-beta-D-ribosyl)imidazole + S-adenosyl-L-methionine = 4-amino-2-methyl-5-(phosphooxymethyl)pyrimidine + CO + 5'-deoxyadenosine + formate + L-methionine + 3 H(+) [RHEA:24840]
  Cofactors: [4Fe-4S] cluster
  Evidence for the pathway: by sequence model
Member: Thiazole synthase, gene thiG (H16_A0238), UniProt Q0KF31, EC 2.8.1.10
  [ThiS sulfur-carrier protein]-C-terminal-Gly-aminoethanethioate + 2-iminoacetate + 1-deoxy-D-xylulose 5-phosphate = [ThiS sulfur-carrier protein]-C-terminal Gly-Gly + 2-[(2R,5Z)-2-carboxy-4-methylthiazol-5(2H)-ylidene]ethyl phosphate + 2 H2O + H(+) [RHEA:26297]
  Location: Cytoplasm
  Function: Catalyzes the rearrangement of 1-deoxy-D-xylulose 5-phosphate (DXP) to produce the thiazole phosphate moiety of thiamine. Sulfur is provided by the thiocarboxylate moiety of the carrier protein ThiS. In vitro, sulfur can be provided by H(2)S.
  Evidence for the pathway: by sequence model
